# nucleoporin NUP2
KEGG ortholog K18722
Symbol: NUP2

## Pathways
* Nucleocytoplasmic transport (map03013)

## Functional classification
* KEGG Orthology (KO) > Brite Hierarchies > Protein families: genetic information processing > Messenger RNA biogenesis
* Messenger RNA biogenesis > Eukaryotic type > mRNA surveillance and transport factors > Transport factors > Nuclear pore complex

## Genes in model organisms
* Saccharomyces cerevisiae (budding yeast): NUP2
* Schizosaccharomyces pombe (fission yeast): nup61

## Cross-references
* GO: 0005487 0017056
* TC: 1.I.1.1

## References
* Denning D et al. The nucleoporin Nup60p functions as a Gsp1p-GTP-sensitive tether for Nup2p at the nuclear pore complex. J Cell Biol 154:937-50 (2001) PMID:11535617
